MNXR204571: reaction in the MetaNetX namespace

Reaction: R total Coenzyme A (MNXM1563872) + dihydroxyacetone phosphate (MNXM77) = acyl-dihydroxyacetone phosphate (MNXM1563897) + CoA (MNXM727276)
Not balanced or not checked.

The same reaction in each source database:
- VMH DHAPA: Dihydroxyacetone phosphate + R total Coenzyme A => Coenzyme A + acyl-dihydroxyacetone phosphate
- VMH DHAPAx: Dihydroxyacetone phosphate + R total Coenzyme A => Coenzyme A + acyl-dihydroxyacetone phosphate
